CHAD signalling
Organism: Homo sapiens
Source: CellChatDB v2

Ligand -> receptor pairs (+ joins subunits):
CHAD -> ITGA2+ITGB1 (ecm-receptor; KEGG: hsa04512)

Ligand-side genes: CHAD (Chondroadherin)
Receptor genes: ITGA2 (Integrin alpha-2); ITGB1 (Integrin beta-1)